Protein: Mlkl (mixed lineage kinase domain-like)
Organism: Mus musculus
Source: PhosphoSitePlus regulatory sites
Protein type: KINASE; Kinase, protein; Protein kinase, Ser/Thr (non-receptor); Protein kinase, TKL
UniProt: Q9D2Y4

Modified sites with a known effect (3):
- S345 phosphorylation: ELSKTQNsISRTAKS | domain PK_Tyr_Ser-Thr | function: activity, induced; molecular association, regulation; intracellular localization; protein conformation | process: cell growth, inhibited; apoptosis, induced; signaling pathway regulation | protein binding: MLKL (induced) | PMID 26024392; 30442947; 31748744; 31988496; 32094226; 33221042; 34239062; 34782457
- S347 phosphorylation: SKTQNSIsRTAKSTK | domain PK_Tyr_Ser-Thr | function: protein conformation | PMID 26024392
- T349 phosphorylation: TQNSISRtAKSTKAE | domain PK_Tyr_Ser-Thr | function: protein conformation | PMID 26024392
